iNJ661: Glyoxylate Metabolism
Organism: Mycobacterium tuberculosis H37Rv
9 reactions and 6 genes.

reaction | equation | compartment | EC | gene rule | PMID
PGLYCP: Phosphoglycolate phosphatase | 2-Phosphoglycolate + H2O → Glycolate + Phosphate | cytosol | 3.1.3.18 | Rv2233 | -
GLYCTO1: Glycolate oxidase | Glycolate + O2 → Glyoxylate + Hydrogen peroxide | cytosol | 1.1.3.15 | Rv1257c | -
GLXO1: Glyoxylate oxidase | Glyoxylate + H2O + NAD+ → 2 H+ + NADH + Oxalate | cytosol | - | - | -
OXACOAL | ATP + CoA + Oxalate ⇌ AMP + Oxalyl-CoA + Diphosphate | cytosol | 6.2.1.8 | - | -
OXCDC: Oxalyl-CoA decarboxylase | H+ + Oxalyl-CoA → CO2 + Formyl-CoA(4-) | cytosol | 4.1.1.8 | oxcA | -
GLYCTO4: Glycolate oxidase | 2-Demethylmenaquinone 8 + Glycolate → 2-Demethylmenaquinol 8 + Glyoxylate | cytosol | - | Rv1257c | -
GLYCTO3: Glycolate oxidase | Glycolate + Menaquinone 8 → Glyoxylate + Menaquinol 8 | cytosol | - | Rv1257c | -
GLYCTO2: Glycolate oxidase | Glycolate + Ubiquinone-8 → Glyoxylate + Ubiquinol-8 | cytosol | - | Rv1257c | -
ICL: Isocitrate lyase | Isocitrate → Glyoxylate + Succinate | cytosol | 4.1.3.1 | (aceAb and aceAa) or icl1 | -